TENM2 (Homo sapiens): relations recorded in Comparative Toxicogenomics Database
Gene-to-gene relations here were derived automatically, often by joining two papers through a shared chemical. They need not mean that one gene acts on the other.

TENM2 has its expression controlled by NOG [PMID 27188386]; PIK3CA [PMID 20453058]; PPARA [PMID 19710929]; TGFB1 [PMID 30165855].
TENM2 is affected by (-)-demecolcine [PMID 23649840]; 17beta-estradiol [PMID 22574217, 30165855]; 2,2',5,5'-tetrachlorobiphenyl [PMID 36804509]; 4,4'-sulfonyldiphenol [PMID 31601247]; Aflatoxin B2 alpha [PMID 30157460]; Arsenic [PMID 25304211]; Arsenic Trioxide [PMID 20458559]; Heliotrine [PMID 26100227]; N(alpha)-methyl-L-tryptophan [PMID 31054353]; O-methyleugenol [PMID 32234424]; Senkirkine [PMID 26100227]; Vincristine [PMID 23649840]; aflatoxin B1 [PMID 27153756, 30157460, 32234424]; aristolochic acid A [PMID 33212167]; benzo[a]pyrene [PMID 20106945, 27901495, 30157460, 32417428]; bisphenol A [PMID 18007998, 25181051, 27685785, 28505145, 30245210, 30816183 and 4 more]; cyclosporin A [PMID 20106945]; dexamethasone [PMID 25047013]; dorsomorphin [PMID 27188386]; doxorubicin [PMID 29803840]; formaldehyde [PMID 23649840, 28937961]; fulvestrant [PMID 31601247]; methylmercury chloride [PMID 28001369]; panobinostat [PMID 26272509, 27188386]; phenylmercury acetate [PMID 26272509, 27188386].
TENM2 is affected by pirinixic acid [PMID 19710929]; potassium chromate [PMID 22714537]; pyrrolizidine alkaloid [PMID 26100227]; senecionine [PMID 26100227]; sodium arsenite [PMID 28589171]; sunitinib [PMID 31533062]; trichostatin A [PMID 24935251, 26272509, 27188386]; triclosan [PMID 30510588]; valproic acid [PMID 19101580, 23179753, 24935251, 25979313, 26272509, 27188386 and 1 more].